MIXL1 (Mix paired-like homeobox)
Homo sapiens, CollecTRI

Content: signed transcription factor to target gene interactions collected from curated and text-mined resources

Activated targets (6):
- GSC (goosecoid homeobox): ExTRI, GOA; PMID 19038793, 19711456
- HBA2 (hemoglobin subunit alpha 2): GEREDB; PMID 12070013
- KDR (kinase insert domain receptor): ExTRI, GOA; PMID 22265737
- MIXL1 (Mix paired-like homeobox): ExTRI (sign from the factor's usual mode); PMID 15982639
- PDGFRA (platelet derived growth factor receptor alpha): GOA; PMID 22265737
- TBXT (T-box transcription factor T): GEREDB; PMID 16403910
